Organism: Homo sapiens

Complexes listed under this subunit:
[this subunit] x2 [PDB; PDB:6mn6, PDB:6dfd]
PTP4A3 x2, [this subunit] x2 [PDB; PDB:5tsr]

Subunit: CNNM3